bisphenol A (part 27 of 39)
Homo sapiens, Comparative Toxicogenomics Database, MeSH C006780

- [bisphenol A co-treated with Fulvestrant] results in increased methylation of NLRC5 gene (PMID 31601247)
- benzyloxycarbonyltyrosyl-valyl-alanyl-aspartic acid fluoromethyl ketone inhibits the reaction [bisphenol A results in increased expression of NLRP3 mRNA] (PMID 35439536)
- benzyloxycarbonyltyrosyl-valyl-alanyl-aspartic acid fluoromethyl ketone inhibits the reaction [bisphenol A results in increased expression of NLRP3 protein] (PMID 35439536)
- epigallocatechin gallate inhibits the reaction [bisphenol A results in increased expression of NLRP3 mRNA] (PMID 35439536)
- epigallocatechin gallate inhibits the reaction [bisphenol A results in increased expression of NLRP3 protein] (PMID 35439536)
- Fulvestrant inhibits the reaction [bisphenol A results in increased expression of NLRP3 mRNA] (PMID 35439536)
- Fulvestrant inhibits the reaction [bisphenol A results in increased expression of NLRP3 protein] (PMID 35439536)
- [[ginger extract results in increased abundance of Oils, Volatile] which co-treated with bisphenol A] affects the expression of NMNAT1 protein (PMID 33376534)
- [bisphenol A co-treated with Fulvestrant] results in increased methylation of NMRAL1 gene (PMID 31601247)
- [bisphenol A co-treated with Fulvestrant] results in decreased methylation of NMRK2 gene (PMID 31601247)
- [bisphenol A co-treated with Fulvestrant] results in increased methylation of NOC3L gene (PMID 31601247)
- [Phenolsulfonphthalein deficiency co-treated with bisphenol A] results in increased expression of NOC3L protein (PMID 31629898)
- [bisphenol A co-treated with Fulvestrant] results in decreased methylation of NOL4 gene (PMID 31601247)
- [ginger extract results in increased abundance of Oils, Volatile] inhibits the reaction [bisphenol A results in decreased expression of NOP16 protein] (PMID 33376534)
- [bisphenol A co-treated with Fulvestrant] results in increased methylation of NOS1 gene (PMID 31601247)
- Lipopolysaccharides inhibits the reaction [bisphenol A results in increased expression of NOS2 protein] (PMID 30112920)
- [bisphenol A co-treated with Fulvestrant] results in decreased methylation of NOS3 gene (PMID 31601247)
- bisphenol A results in increased phosphorylation of and results in increased activity of NOS3 protein (PMID 38369087)
- [bisphenol A co-treated with Fulvestrant] results in increased methylation of NOTCH1 gene (PMID 31601247)
- [bisphenol A co-treated with Fulvestrant] results in increased methylation of NOTCH3 gene (PMID 31601247)
- [bisphenol A co-treated with Fulvestrant] results in decreased methylation of NOX1 gene (PMID 31601247)
- Melatonin inhibits the reaction [bisphenol A results in increased expression of NOX1 mRNA] (PMID 36633214)
- Melatonin inhibits the reaction [bisphenol A results in increased expression of NOX4 mRNA] (PMID 36633214)
- [bisphenol A co-treated with Fulvestrant] results in increased methylation of NPBWR1 gene (PMID 31601247)
- SREBF2 promotes the reaction [bisphenol A results in increased expression of NPC1L1 mRNA] (PMID 28057006)
- [bisphenol A co-treated with Fulvestrant] results in decreased methylation of NPHP1 gene (PMID 31601247)
- [bisphenol A co-treated with Fulvestrant] results in increased methylation of NPHP3-AS1 gene (PMID 31601247)
- Tamoxifen inhibits the reaction [bisphenol A results in decreased expression of NPHS1 protein] (PMID 33024228)
- Tamoxifen inhibits the reaction [bisphenol A results in decreased expression of NPHS2 protein] (PMID 33024228)
- [bisphenol A co-treated with Fulvestrant] results in decreased methylation of NPLOC4 gene (PMID 31601247)
- [bisphenol A co-treated with Fulvestrant] results in increased methylation of NPPB gene (PMID 31601247)
- Fulvestrant inhibits the reaction [bisphenol A results in increased expression of NPPC mRNA] (PMID 34831106)
- [bisphenol A co-treated with Fulvestrant] results in increased methylation of NPR3 gene (PMID 31601247)
- 6-chloro-2,3,4,9-tetrahydro-1H-carbazole-1-carboxamide inhibits the reaction [Melatonin inhibits the reaction [bisphenol A results in decreased expression of NQO1 protein]] (PMID 36549428)
- Melatonin inhibits the reaction [bisphenol A results in decreased expression of NQO1 protein] (PMID 36549428)
- PPARG protein affects the reaction [bisphenol A results in increased expression of NR1H3 mRNA] (PMID 31778932)
- bisphenol A affects the reaction [cholyl-lysylfluorescein binds to NR1H4 protein modified form] (PMID 36709907)
- 4-cumylphenol promotes the reaction [bisphenol A results in increased activity of NR1I2 protein] (PMID 22214767)
- bisphenol A binds to and results in increased activity of NR1I2 protein (PMID 16054614, 20869355, 23384967)
- bisphenol A inhibits the reaction [T0901317 binds to NR1I2 protein] (PMID 31195007)
- bisphenol A promotes the reaction [4-cumylphenol results in increased activity of NR1I2 protein] (PMID 22214767)
- NR1I2 gene results in increased susceptibility to bisphenol A (PMID 29425287)
- NR1I2 protein results in increased susceptibility to bisphenol A (PMID 27177772)
- bisphenol A binds to and results in increased activity of NR1I3 protein alternative form (PMID 20869355, 21227907)
- bisphenol A inhibits the reaction [Clotrimazole binds to NR1I3 protein] (PMID 31195007)
- [bisphenol A co-treated with Fulvestrant] results in decreased methylation of NR2E1 gene (PMID 31601247)
- bisphenol A analog inhibits the reaction [Dexamethasone binds to NR3C1 protein] (PMID 28078411)
- bisphenol A analog inhibits the reaction [Hydrocortisone results in increased activity of NR3C1 protein] (PMID 30582956)
- bisphenol A inhibits the reaction [Dexamethasone binds to NR3C1 protein] (PMID 28078411)
- bisphenol A inhibits the reaction [Dexamethasone results in increased activity of NR3C1 protein] (PMID 25576683, 26196221)
- bisphenol A inhibits the reaction [Hydrocortisone binds to NR3C1 protein] (PMID 31195007)
- bisphenol A inhibits the reaction [Hydrocortisone results in increased activity of NR3C1 protein] (PMID 30408883, 30582956)
- NR3C1 protein promotes the reaction [bisphenol A results in decreased expression of SCNN1G protein] (PMID 27522653)
- [bisphenol A co-treated with Fulvestrant] results in increased methylation of NR3C2 gene (PMID 31601247)
- bisphenol A inhibits the reaction [Aldosterone results in increased activity of NR3C2 protein] (PMID 30951782)
- [bisphenol A co-treated with Fulvestrant] results in increased methylation of NR4A1 gene (PMID 31601247)
- [bisphenol A co-treated with Fulvestrant] results in decreased methylation of NR5A2 gene (PMID 31601247)
- [bisphenol A co-treated with Fulvestrant] results in decreased methylation of NRARP gene (PMID 31601247)
- [bisphenol A co-treated with Fulvestrant] results in decreased methylation of NREP gene (PMID 31601247)
- [bisphenol A co-treated with Fulvestrant] results in increased methylation of NRG1 gene (PMID 31601247)
- [bisphenol A co-treated with Fulvestrant] results in increased methylation of NRG2 gene (PMID 31601247)
- [bisphenol A co-treated with Fulvestrant] results in decreased methylation of NRK gene (PMID 31601247)
- [bisphenol A co-treated with Fulvestrant] results in decreased methylation of NRXN3 gene (PMID 31601247)
- [bisphenol A co-treated with Fulvestrant] results in decreased methylation of NSMAF gene (PMID 31601247)
- [bisphenol A co-treated with Fulvestrant] results in increased methylation of NSMCE2 gene (PMID 31601247)
- [bisphenol A co-treated with Fulvestrant] results in increased methylation of NT5C1B gene (PMID 31601247)
- [bisphenol A co-treated with Fulvestrant] results in increased methylation of NTHL1 gene (PMID 31601247)
- Melatonin inhibits the reaction [bisphenol A results in decreased expression of NTHL1 mRNA] (PMID 36633214)
- [bisphenol A co-treated with Fulvestrant] results in decreased methylation of NTM gene (PMID 31601247)
- [bisphenol A co-treated with Fulvestrant] results in decreased methylation of NTN1 gene (PMID 31601247)
- [bisphenol A co-treated with Fulvestrant] results in decreased methylation of NTN3 gene (PMID 31601247)
- [bisphenol A co-treated with Fulvestrant] affects the methylation of NTPCR gene (PMID 31601247)
- [bisphenol A co-treated with Fulvestrant] results in increased methylation of NUDT3 gene (PMID 31601247)
- [bisphenol A co-treated with Fulvestrant] results in decreased methylation of NUP153 gene (PMID 31601247)
- [bisphenol A co-treated with Fulvestrant] affects the methylation of NUP93 gene (PMID 31601247)
- [bisphenol A co-treated with Fulvestrant] results in increased methylation of NXF1 gene (PMID 31601247)
- [bisphenol A co-treated with Fulvestrant] affects the methylation of NXN gene (PMID 31601247)
- [bisphenol A co-treated with Fulvestrant] results in increased methylation of NXPH2 gene (PMID 31601247)
- [bisphenol A co-treated with Fulvestrant] results in decreased methylation of OAF gene (PMID 31601247)
- [bisphenol A co-treated with Fulvestrant] results in decreased methylation of OBI1 gene (PMID 31601247)
- [bisphenol A co-treated with Fulvestrant] results in increased methylation of OBI1-AS1 gene (PMID 31601247)
- [bisphenol A co-treated with Fulvestrant] results in increased methylation of OBSCN gene (PMID 31601247)
- [bisphenol A co-treated with Fulvestrant] affects the methylation of OCA2 gene (PMID 31601247)
- [bisphenol A co-treated with Fulvestrant] results in increased methylation of OCLN gene (PMID 31601247)
- [bisphenol A co-treated with Fulvestrant] results in increased methylation of ODF2L gene (PMID 31601247)
- Melatonin inhibits the reaction [bisphenol A results in decreased expression of OGG1 mRNA] (PMID 36633214)
- [bisphenol A co-treated with Fulvestrant] results in increased methylation of OIT3 gene (PMID 31601247)
- [ginger extract results in increased abundance of Oils, Volatile] inhibits the reaction [bisphenol A results in decreased expression of OIT3 protein] (PMID 33376534)
- Fulvestrant inhibits the reaction [bisphenol A results in increased expression of OLFM1 mRNA] (PMID 34831106)
- [bisphenol A co-treated with Fulvestrant] results in decreased methylation of OLFM3 gene (PMID 31601247)
- [bisphenol A co-treated with Fulvestrant] affects the methylation of OLFML2B gene (PMID 31601247)
- [bisphenol A co-treated with Fulvestrant] results in increased methylation of OPA1 gene (PMID 31601247)
- Melatonin inhibits the reaction [bisphenol A results in decreased expression of OPA1 protein] (PMID 36549428)
- [bisphenol A co-treated with Fulvestrant] results in increased methylation of OPCML gene (PMID 31601247)
- [bisphenol A co-treated with Fulvestrant] results in increased methylation of OPLAH gene (PMID 31601247)
- [bisphenol A co-treated with Fulvestrant] results in decreased methylation of OR10K1 gene (PMID 31601247)
- [bisphenol A co-treated with Fulvestrant] results in increased methylation of OR2AK2 gene (PMID 31601247)
- [bisphenol A co-treated with Fulvestrant] results in increased methylation of OR2C1 gene (PMID 31601247)
- [bisphenol A co-treated with Fulvestrant] results in decreased methylation of OR2D3 gene (PMID 31601247)
- [bisphenol A co-treated with Fulvestrant] affects the methylation of OR2L13 gene (PMID 31601247)
- [bisphenol A co-treated with Fulvestrant] results in increased methylation of OR2S2 gene (PMID 31601247)
- [bisphenol A co-treated with Fulvestrant] results in increased methylation of OR2T34 gene (PMID 31601247)
- [bisphenol A co-treated with Fulvestrant] results in increased methylation of OR4K13 gene (PMID 31601247)
- [bisphenol A co-treated with Fulvestrant] results in decreased methylation of OR4X2 gene (PMID 31601247)
- [bisphenol A co-treated with Fulvestrant] results in increased methylation of OR51E2 gene (PMID 31601247)
- [bisphenol A co-treated with Fulvestrant] results in increased methylation of OR6B2 gene (PMID 31601247)
- [bisphenol A co-treated with Fulvestrant] results in decreased methylation of OR8K5 gene (PMID 31601247)
- [bisphenol A co-treated with Fulvestrant] results in decreased methylation of OR9A4 gene (PMID 31601247)
- [bisphenol A co-treated with Fulvestrant] results in increased methylation of ORAI1 gene (PMID 31601247)
- [bisphenol A co-treated with Fulvestrant] results in decreased methylation of OSBP2 gene (PMID 31601247)
- [bisphenol A co-treated with Fulvestrant] results in increased methylation of OSBPL1A gene (PMID 31601247)
- [bisphenol A co-treated with Fulvestrant] results in increased methylation of OSCP1 gene (PMID 31601247)
- [bisphenol A co-treated with Fulvestrant] results in increased methylation of OSGIN1 gene (PMID 31601247)
- [bisphenol A co-treated with Fulvestrant] results in increased methylation of OSTM1 gene (PMID 31601247)
- [ginger extract results in increased abundance of Oils, Volatile] inhibits the reaction [bisphenol A results in increased expression of OSTM1 protein] (PMID 33376534)
- [bisphenol A co-treated with Fulvestrant] results in increased methylation of OTUD7A gene (PMID 31601247)
- [bisphenol A co-treated with Fulvestrant] results in decreased methylation of OTUD7B gene (PMID 31601247)
- [bisphenol A co-treated with Fulvestrant] results in decreased methylation of OTULIN gene (PMID 31601247)
- [bisphenol A co-treated with perfluorooctanoic acid] results in increased expression of OVOL1 mRNA (PMID 37834465)
- [bisphenol A co-treated with Fulvestrant] results in decreased methylation of OXNAD1 gene (PMID 31601247)
- [bisphenol A co-treated with Fulvestrant] results in increased methylation of P2RY2 gene (PMID 31601247)
- [bisphenol A co-treated with Fulvestrant] results in decreased methylation of PA2G4 gene (PMID 31601247)
- [bisphenol A co-treated with Fulvestrant] results in increased methylation of PABPC1P2 gene (PMID 31601247)
- [bisphenol A co-treated with Fulvestrant] results in decreased methylation of PABPC3 gene (PMID 31601247)
- [[ginger extract results in increased abundance of Oils, Volatile] which co-treated with bisphenol A] affects the expression of PABPC3 protein (PMID 33376534)
- [bisphenol A co-treated with Fulvestrant] results in decreased methylation of PADI4 gene (PMID 31601247)
- [bisphenol A co-treated with Fulvestrant] results in increased methylation of PADI6 gene (PMID 31601247)
- [bisphenol A co-treated with Fulvestrant] results in increased methylation of PALLD gene (PMID 31601247)
- [bisphenol A co-treated with Fulvestrant] results in increased methylation of PALM gene (PMID 31601247)
- [bisphenol A co-treated with Fulvestrant] results in increased methylation of PALM2AKAP2 gene (PMID 31601247)
- [bisphenol A co-treated with Fulvestrant] results in increased methylation of PAPSS2 gene (PMID 31601247)
- [bisphenol A co-treated with Fulvestrant] results in decreased methylation of PAQR5 gene (PMID 31601247)
- [bisphenol A co-treated with Fulvestrant] results in increased methylation of PARD3 gene (PMID 31601247)
- [bisphenol A co-treated with Fulvestrant] affects the methylation of PARD3B gene (PMID 31601247)
- [bisphenol A co-treated with Fulvestrant] results in decreased methylation of PARG gene (PMID 31601247)
- bisphenol A results in decreased expression of and results in increased cleavage of PARP1 protein (PMID 38372072)
- Melatonin inhibits the reaction [bisphenol A results in decreased expression of PARP1 mRNA] (PMID 36633214)
- [bisphenol A co-treated with Fulvestrant] results in increased methylation of PARP14 gene (PMID 31601247)
- [bisphenol A co-treated with Fulvestrant] results in increased methylation of PARP15 gene (PMID 31601247)
- [bisphenol A co-treated with Fulvestrant] results in increased methylation of PARP2 gene (PMID 31601247)
- [bisphenol A co-treated with Fulvestrant] results in increased methylation of PARP8 gene (PMID 31601247)
- [bisphenol A co-treated with Fulvestrant] results in decreased methylation of PATJ gene (PMID 31601247)
- [bisphenol A co-treated with Fulvestrant] results in decreased methylation of PAX2 gene (PMID 31601247)
- [bisphenol A co-treated with Fulvestrant] results in increased methylation of PAX5 gene (PMID 31601247)
- bisphenol A affects the reaction [Bucladesine affects the expression of PAX6 mRNA] (PMID 31400064)
- bisphenol A affects the reaction [Bucladesine affects the expression of PAX6 protein] (PMID 31400064)
- [bisphenol A co-treated with decabromobiphenyl ether] results in decreased expression of PAX6 mRNA (PMID 28597690)
- [bisphenol A co-treated with Fulvestrant] results in increased methylation of PAXBP1-AS1 gene (PMID 31601247)
- [bisphenol A co-treated with Fulvestrant] results in increased methylation of PBX1 gene (PMID 31601247)
- [bisphenol A co-treated with Fulvestrant] results in increased methylation of PBX3 gene (PMID 31601247)
- [bisphenol A co-treated with Fulvestrant] results in decreased methylation of PC gene (PMID 31601247)
- [bisphenol A co-treated with Fulvestrant] results in decreased methylation of PCBD1 gene (PMID 31601247)
- [Phenolsulfonphthalein deficiency co-treated with bisphenol A] results in increased expression of PCBP1 protein (PMID 31629898)
- [bisphenol A co-treated with Fulvestrant] results in decreased methylation of PCBP4 gene (PMID 31601247)
- [bisphenol A co-treated with Fulvestrant] affects the methylation of PCCA gene (PMID 31601247)
- [bisphenol A co-treated with Fulvestrant] results in decreased methylation of PCDH7 gene (PMID 31601247)
- [bisphenol A co-treated with Fulvestrant] results in decreased methylation of PCDH8 gene (PMID 31601247)
- [bisphenol A co-treated with Fulvestrant] affects the methylation of PCDHA1 gene (PMID 31601247)
- [bisphenol A co-treated with Fulvestrant] results in increased methylation of PCDHB7 gene (PMID 31601247)
- [bisphenol A co-treated with Fulvestrant] affects the methylation of PCDHGA1 gene (PMID 31601247)
- [bisphenol A co-treated with Fulvestrant] results in increased methylation of PCED1A gene (PMID 31601247)
- [bisphenol A co-treated with Fulvestrant] results in decreased methylation of PCNA gene (PMID 31601247)
- Curcumin inhibits the reaction [bisphenol A results in increased expression of PCNA protein] (PMID 23222814, 24831732)
- Melatonin inhibits the reaction [bisphenol A results in decreased expression of PCNA mRNA] (PMID 36633214)
- [naringenin co-treated with bisphenol A] results in increased expression of PCNA mRNA (PMID 36235125)
- [naringenin metabolite co-treated with bisphenol A] results in increased expression of PCNA mRNA (PMID 36235125)
- Phytochemicals inhibits the reaction [bisphenol A results in increased expression of PCNA] (PMID 18246544)
- PPARGC1A protein promotes the reaction [bisphenol A results in increased expression of PCNA protein] (PMID 35597549)
- [bisphenol A co-treated with Fulvestrant] results in decreased methylation of PCNT gene (PMID 31601247)
- [bisphenol A co-treated with Fulvestrant] affects the methylation of PCNX2 gene (PMID 31601247)
- [bisphenol A co-treated with Fulvestrant] results in increased methylation of PCP4 gene (PMID 31601247)
- [bisphenol A co-treated with Fulvestrant] results in increased methylation of PCSK1 gene (PMID 31601247)
- [bisphenol A co-treated with Fulvestrant] results in increased methylation of PCSK7 gene (PMID 31601247)
- [bisphenol A co-treated with Fulvestrant] results in decreased methylation of PCYOX1L gene (PMID 31601247)
- [bisphenol A co-treated with Fulvestrant] results in increased methylation of PDCD11 gene (PMID 31601247)
- [bisphenol A co-treated with Fulvestrant] results in increased methylation of PDCD4 gene (PMID 31601247)
- [bisphenol A co-treated with Fulvestrant] results in increased methylation of PDCD6 gene (PMID 31601247)
- [ginger extract results in increased abundance of Oils, Volatile] inhibits the reaction [bisphenol A results in increased expression of PDCD6 protein] (PMID 33376534)
- [bisphenol A co-treated with Fulvestrant] results in decreased methylation of PDE10A gene (PMID 31601247)
- [bisphenol A co-treated with Fulvestrant] results in decreased methylation of PDE1B gene (PMID 31601247)
- [bisphenol A co-treated with Fulvestrant] results in increased methylation of PDE2A gene (PMID 31601247)
- [[ginger extract results in increased abundance of Oils, Volatile] which co-treated with bisphenol A] affects the expression of PDE3A protein (PMID 33376534)
- [bisphenol A co-treated with Fulvestrant] results in increased methylation of PDE4B gene (PMID 31601247)
- [bisphenol A co-treated with Fulvestrant] results in increased methylation of PDE4D gene (PMID 31601247)
- [bisphenol A co-treated with Fulvestrant] results in increased methylation of PDE7B gene (PMID 31601247)
- [bisphenol A co-treated with Fulvestrant] results in decreased methylation of PDGFC gene (PMID 31601247)
- [bisphenol A co-treated with Fulvestrant] results in increased methylation of PDGFD gene (PMID 31601247)
- [bisphenol A co-treated with Fulvestrant] results in decreased methylation of PDHA1 gene (PMID 31601247)
- [bisphenol A co-treated with Fulvestrant] results in decreased methylation of PDIK1L gene (PMID 31601247)
- [bisphenol A co-treated with Fulvestrant] results in increased methylation of PDK2 gene (PMID 31601247)
- [bisphenol A co-treated with Fulvestrant] results in increased methylation of PDK3 gene (PMID 31601247)
- [bisphenol A co-treated with Fulvestrant] results in decreased methylation of PDLIM1 gene (PMID 31601247)
- [bisphenol A co-treated with Fulvestrant] results in increased methylation of PDSS2 gene (PMID 31601247)
- [bisphenol A co-treated with Fulvestrant] results in increased methylation of PDX1 gene (PMID 31601247)
- [bisphenol A co-treated with Fulvestrant] results in decreased methylation of PDZD2 gene (PMID 31601247)
- [bisphenol A co-treated with Fulvestrant] results in decreased methylation of PDZK1IP1 gene (PMID 31601247)
- [bisphenol A co-treated with Fulvestrant] results in decreased methylation of PDZRN3 gene (PMID 31601247)
- [bisphenol A co-treated with Fulvestrant] results in increased methylation of PEBP4 gene (PMID 31601247)
- [bisphenol A co-treated with Fulvestrant] results in decreased methylation of PEX1 gene (PMID 31601247)
- [bisphenol A co-treated with Fulvestrant] results in increased methylation of PEX5L gene (PMID 31601247)
- [bisphenol A co-treated with Fulvestrant] results in increased methylation of PFKFB2 gene (PMID 31601247)
- [bisphenol A co-treated with Fulvestrant] results in increased methylation of PFKFB3 gene (PMID 31601247)
- [bisphenol A co-treated with Fulvestrant] affects the methylation of PGAP4 gene (PMID 31601247)
- [bisphenol A co-treated with Fulvestrant] results in increased methylation of PGD gene (PMID 31601247)
- [bisphenol A co-treated with Fulvestrant] results in increased methylation of PGGHG gene (PMID 31601247)
- [bisphenol A co-treated with Fulvestrant] results in increased methylation of PGLYRP1 gene (PMID 31601247)
- [bisphenol A co-treated with Fulvestrant] results in decreased methylation of PGM2 gene (PMID 31601247)
- [bisphenol A co-treated with Tamoxifen] results in increased expression of PGR mRNA (PMID 30467747)
- bisphenol A inhibits the reaction [Estradiol results in increased expression of PGR protein] (PMID 21536273)
- bisphenol A inhibits the reaction [Progesterone binds to PGR protein] (PMID 14579009)
- [Estradiol co-treated with bisphenol A] results in increased expression of PGR mRNA (PMID 30328349)
- Fulvestrant inhibits the reaction [bisphenol A analog results in increased expression of PGR mRNA] (PMID 11391616)
- Fulvestrant inhibits the reaction [bisphenol A results in increased expression of PGR mRNA] (PMID 10411312, 11391616, 29389661)
- [ginger extract results in increased abundance of Oils, Volatile] inhibits the reaction [bisphenol A results in increased expression of PHACTR4 protein] (PMID 33376534)
- [Phenolsulfonphthalein deficiency co-treated with bisphenol A] results in increased expression of PHF14 protein (PMID 31629898)
- [bisphenol A co-treated with Fulvestrant] results in decreased methylation of PHF21A gene (PMID 31601247)
- [bisphenol A co-treated with Fulvestrant] results in increased methylation of PHF3 gene (PMID 31601247)
- [Phenolsulfonphthalein deficiency co-treated with bisphenol A] results in increased expression of PHF5A protein (PMID 31629898)
- [bisphenol A co-treated with Fulvestrant] results in decreased methylation of PHF8 gene (PMID 31601247)
- [bisphenol A co-treated with Fulvestrant] results in decreased methylation of PHLDB2 gene (PMID 31601247)
- [bisphenol A co-treated with Fulvestrant] results in decreased methylation of PHLDB3 gene (PMID 31601247)
- [bisphenol A co-treated with Fulvestrant] results in decreased methylation of PHTF2 gene (PMID 31601247)
- [bisphenol A co-treated with Fulvestrant] results in decreased methylation of PHYKPL gene (PMID 31601247)
- [bisphenol A co-treated with Fulvestrant] results in increased methylation of PI16 gene (PMID 31601247)
- [bisphenol A co-treated with Fulvestrant] results in decreased methylation of PI3 gene (PMID 31601247)
- [bisphenol A co-treated with Fulvestrant] results in decreased methylation of PI4K2B gene (PMID 31601247)
- [bisphenol A co-treated with Fulvestrant] results in decreased methylation of PI4KA gene (PMID 31601247)
- [[ginger extract results in increased abundance of Oils, Volatile] which co-treated with bisphenol A] affects the expression of PICALM protein (PMID 33376534)
- [naringenin co-treated with bisphenol A] results in increased expression of PIDD1 mRNA (PMID 36235125)
- [naringenin metabolite co-treated with bisphenol A] results in increased expression of PIDD1 mRNA (PMID 36235125)
- [bisphenol A co-treated with Fulvestrant] results in increased methylation of PIEZO1 gene (PMID 31601247)
- [bisphenol A co-treated with Fulvestrant] results in decreased methylation of PIEZO2 gene (PMID 31601247)
- [bisphenol A co-treated with Fulvestrant] results in increased methylation of PIGL gene (PMID 31601247)
- [bisphenol A co-treated with Fulvestrant] results in increased methylation of PIGS gene (PMID 31601247)
- [bisphenol A co-treated with Fulvestrant] results in increased methylation of PIGT gene (PMID 31601247)
- [bisphenol A co-treated with Fulvestrant] results in increased methylation of PIGV gene (PMID 31601247)
- [bisphenol A co-treated with Fulvestrant] affects the methylation of PIK3CB gene (PMID 31601247)
- bisphenol A inhibits the reaction [Vincristine results in decreased phosphorylation of PIK3R1 protein] (PMID 36181250)
- XBP1 protein affects the reaction [bisphenol A results in increased phosphorylation of PIK3R1 protein] (PMID 36306618)
- [bisphenol A co-treated with Fulvestrant] results in increased methylation of PIK3R3 gene (PMID 31601247)
- [bisphenol A co-treated with Fulvestrant] results in decreased methylation of PIN4 gene (PMID 31601247)
- [bisphenol A co-treated with Fulvestrant] results in decreased methylation of PINX1 gene (PMID 31601247)
- [bisphenol A co-treated with Fulvestrant] results in increased methylation of PIP5K1C gene (PMID 31601247)
- [bisphenol A co-treated with Fulvestrant] results in decreased methylation of PITRM1 gene (PMID 31601247)
- [bisphenol A co-treated with Fulvestrant] results in increased methylation of PITX1-AS1 gene (PMID 31601247)
- [bisphenol A co-treated with Fulvestrant] results in increased methylation of PKD1L2 gene (PMID 31601247)
- [bisphenol A co-treated with Fulvestrant] results in decreased methylation of PKIA gene (PMID 31601247)
- [bisphenol A co-treated with Fulvestrant] results in increased methylation of PKN1 gene (PMID 31601247)
- [bisphenol A co-treated with Fulvestrant] results in increased methylation of PKP1 gene (PMID 31601247)
- [[ginger extract results in increased abundance of Oils, Volatile] which co-treated with bisphenol A] affects the expression of PKP4 protein (PMID 33376534)
- [bisphenol A co-treated with Fulvestrant] results in decreased methylation of PLA2G12A gene (PMID 31601247)
- [bisphenol A co-treated with Fulvestrant] results in decreased methylation of PLA2G3 gene (PMID 31601247)
- [bisphenol A co-treated with Fulvestrant] results in decreased methylation of PLAT gene (PMID 31601247)
- [bisphenol A co-treated with Fulvestrant] affects the methylation of PLCB1 gene (PMID 31601247)
- [bisphenol A co-treated with Fulvestrant] results in increased methylation of PLCG2 gene (PMID 31601247)
- [bisphenol A co-treated with Fulvestrant] results in increased methylation of PLCH1 gene (PMID 31601247)
- [bisphenol A co-treated with Fulvestrant] results in increased methylation of PLCH2 gene (PMID 31601247)
- [bisphenol A co-treated with Fulvestrant] results in increased methylation of PLCXD2 gene (PMID 31601247)
- [bisphenol A co-treated with Fulvestrant] results in increased methylation of PLD5 gene (PMID 31601247)
- [bisphenol A co-treated with Fulvestrant] results in increased methylation of PLEC gene (PMID 31601247)
- [bisphenol A co-treated with Fulvestrant] results in increased methylation of PLEK2 gene (PMID 31601247)
- [bisphenol A co-treated with Fulvestrant] results in increased methylation of PLEKHB1 gene (PMID 31601247)
- [bisphenol A co-treated with Fulvestrant] results in increased methylation of PLEKHH1 gene (PMID 31601247)
- [bisphenol A co-treated with Fulvestrant] results in decreased methylation of PLEKHS1 gene (PMID 31601247)
- [bisphenol A co-treated with Fulvestrant] results in increased methylation of PLET1 gene (PMID 31601247)
